Regulon: Rmet_5631 regulon
Organism: Cupriavidus taiwanensis
Source: RegPrecise 3
Regulator type: Transcription factor
Size: 10 genes in 6 operons
Method: comparative genomics reconstruction; positions are relative to the first gene's start codon
Biological process: Glycolate utilization; Lactate utilization
Regulator family: GntR/Others
Regulator locus tag: RALTA_B0768, RALTA_B1072, RALTA_B1543
Regulog: Rmet_5631 - Ralstonia

Regulated operons:
- sgaA. Sites: TTTTTGCATTCAATAT at -178 (score 5.5); CGATTGCATTCAAAAT at -45 (score 4.9). Genes: sgaA (RALTA_B0770): Serine--glyoxylate aminotransferase (EC 2.6.1.45).
- dld2-RALTA_B0772-tctC-tctB-tctA. Site: TTCTTGCATGCCATGA at -12 (score 4.2). Genes: dld2 (RALTA_B0771): D-lactate dehydrogenase, alternative; RALTA_B0772: amino acid processing enzyme (aldolase or racemase); tctC (RALTA_B0773): Tricarboxylate transport protein TctC, periplasmic binding subunit; tctB (RALTA_B0774): Tricarboxylate transport protein TctB, small permease component; tctA (RALTA_B0775): Tricarboxylate transport membrane protein TctA, large permease component.
- Rmet_5631. Sites: ATTTTGAATGCAATCG at -140 (score 4.9); ATATTGAATGCAAAAA at -7 (score 5.5). Genes: Rmet_5631 (RALTA_B0768): Transcriptional regulator associated with tricarboxylic transport, GntR family.
- Rmet_5631. Site: ACATTGCATGCAACCT at -7 (score 4.3). Genes: Rmet_5631 (RALTA_B1543): Transcriptional regulator associated with tricarboxylic transport, GntR family.
- sgaA. Sites: GCTTTGCATTCAATTC at -190 (score 3.8); AGATTGAATTCAATTT at -163 (score 4.3); ATTTTGCATTCAAAAC at -33 (score 5.4). Genes: sgaA (RALTA_B1073): Serine--glyoxylate aminotransferase (EC 2.6.1.45).
- Rmet_5631. Sites: GTTTTGAATGCAAAAT at -164 (score 5.4); AAATTGAATTCAATCT at -34 (score 4.3); GAATTGAATGCAAAGC at -7 (score 3.8). Genes: Rmet_5631 (RALTA_B1072): Transcriptional regulator associated with tricarboxylic transport, GntR family.
